Enzyme: pknA
Organism: Mycobacterium tuberculosis
Source: iPTMnet
Note: the organism is that of the substrates

Substrates (phosphorylation sites) (1):
- pknA (serine/threonine-protein kinase PknA): S105 (UniProt); S10 (UniProt); S198 (UniProt); S263 (UniProt); S309 (UniProt); S46 (UniProt); S75 (UniProt); T125 (UniProt); T152 (UniProt); T158 (UniProt); T172 (UniProt); T174 (UniProt); T180 (UniProt); T21 (UniProt); T224 (UniProt); T252 (UniProt); T302 (UniProt); T313 (UniProt); T64 (UniProt); T65 (UniProt); T8 (UniProt); T90 (UniProt); PMID 25586004, 25665034
